Apiin (cpd02952) in ModelSEED biochemistry

formula C26H28O14, charge 0, mass 564.0; SMILES O=c1cc(-c2ccc(O)cc2)oc2cc(O[C@@H]3O[C@H](CO)[C@@H](O)[C@H](O)[C@H]3O[C@@H]3OC[C@](O)(CO)[C@H]3O)cc(O)c12; InChIKey NTDLXWMIWOECHG-YRCFQSNFSA-N

Synonyms: 7-O-(beta-D-Apiofuranosyl-1,2-beta-D-glucosyl)-5,7,4'- trihydroxyflavone; 7-O-(beta-D-Apiofuranosyl-1,2-beta-D-glucosyl)-5,7,4'-trihydroxyflavone; 7-O-(beta-D-apiofuranosyl-(1-2)-beta-D-glucosyl)-5,7,4'-trihydroxyflavone; 7-O-(beta-D-apiofuranosyl-(1-2)-beta-D-glucosyl)-apigenin; 7-O-(beta-D-apiofuranosyl-1,2-beta-D-glucosyl)-5,7,4'-trihydroxyflavone; 7-[(2-O-D-Apio-beta-D-furanosyl-beta-D-glucopyranosyl)oxy]-5- hydroxy-2-(4-hydroxy-phenyl)-4H-1-benzopyran-4-one; 7-[(2-O-D-Apio-beta-D-furanosyl-beta-D-glucopyranosyl)oxy]-5-hydroxy-2-(4-hydroxy-phenyl)-4H-1-benzopyran-4-one; 7-[(2-O-D-apio-beta-D-furanosyl-beta-D-glucopyranosyl)oxy]-5-hydroxy-2-(4-hydroxy-phenyl)-4H-1-benzopyran-4-one

KEGG C04858; MetaCyc 7-O-BETA-D-APIOFURANOSYL-12-BETA-D-GLU; ChEBI 77640

Formed in:
- UDP-apiose + Cosmetin <=> UDP + Apiin (rxn03120, EC 2.4.2.25)
Consumed in:
- Malonyl-CoA + Apiin => CoA + H+ + Malonylapiin (rxn03165, EC 2.3.1.115)